Mir344-2 (MGI:MGI:3718513)
GO-CAM causal activity model. Organism: Mus musculus.

Annotated activities:
- Mir344-2 acts causally upstream of or within cellular response to leukemia inhibitory factor [expression pattern: PMID 20439489]